# PSIP1
Type: protein
Organism: Homo sapiens
Identifier: O75475
Protein name: PC4 and SFRS1-interacting protein

Curated causal relations that act on it:
1. CDC7 (Cell division cycle 7-related protein kinase) up-regulates PSIP1 by phosphorylation at Ser206 (MVKQPCPsESDIITE).
  Evidence (PMID 7231784; Homo sapiens, leukemia cell, lymphoma cell): We now report identification of the cdc7-activator of s-phase kinase (ask) heterodimer as a novel interactor of ledgf. the kinase phosphorylated ledgf in vitro, with ser-206 being the major target, and ledgf phosphorylated at this residue could be detected during s phase of the cell cycle. Ledgf potently stimulated the enzymatic activity of cdc7-ask, increasing phosphorylation of mcm2 in vitro by more than 10-fold.
2. CASP3 (Caspase-3) down-regulates PSIP1 by cleavage.
  Evidence (PMID 18708362; Homo sapiens, prostate gland cancer cell): Ledgf/ p75 has a cooh-terminally truncated splice variant, p52 / during apoptosis, caspase-3 cleaved p52 to generate a p38 fragment that lacked the nh2-terminal pwwp domain and failed to transactivate the hsp27 promoter in reporter assays. However, p38 retained chromatin association properties and repressed the transactivation potential of ledgf/p75
3. Caspase 3 complex (complex: CASP3) down-regulates PSIP1 by cleavage.
  Evidence (PMID 18708362; Homo sapiens, prostate gland cancer cell): Ledgf/ p75 has a cooh-terminally truncated splice variant, p52 / during apoptosis, caspase-3 cleaved p52 to generate a p38 fragment that lacked the nh2-terminal pwwp domain and failed to transactivate the hsp27 promoter in reporter assays. However, p38 retained chromatin association properties and repressed the transactivation potential of ledgf/p75